Pathway: tricarboxylic acid cycle
Organism: Aquifex aeolicus (strain VF5)

Class: Carbohydrate metabolism

Sub-pathway: succinate from succinyl-CoA (ligase route)
Step 1 of 1: Succinate--CoA ligase [ADP-forming] subunit beta, gene sucC (aq_1620), UniProt O67546, EC 6.2.1.5
  succinyl-CoA + ADP + phosphate => succinate + ATP + CoA [RHEA:17661]
  succinyl-CoA + GDP + phosphate => GTP + succinate + CoA [RHEA:22120]
  Cofactors: Mg(2+)
  Function: Succinyl-CoA synthetase functions in the citric acid cycle (TCA), coupling the hydrolysis of succinyl-CoA to the synthesis of either ATP or GTP and thus represents the only step of substrate-level phosphorylation in the TCA. The beta subunit provides nucleotide specificity of the enzyme and binds the substrate succinate, while the binding sites for coenzyme A and phosphate are found in the alpha subunit.
  Evidence for the pathway: by sequence model
Step 1 of 1: Succinate--CoA ligase [ADP-forming] subunit alpha, gene sucD (aq_1622), UniProt O67547, EC 6.2.1.5
  succinyl-CoA + ADP + phosphate => succinate + ATP + CoA [RHEA:17661]
  succinyl-CoA + GDP + phosphate => GTP + succinate + CoA [RHEA:22120]
  Evidence for the pathway: by sequence model
